One subsystem of Recon 2, a genome-scale metabolic model of Homo sapiens, version 2.04: 173 reactions and 97 genes (part 1 of 2).

1. R group phosphotase 1
   ATP + CoA + R total => AMP + Diphosphate + R total Coenzyme A  (cytosol)

2. R group phosphotase 2
   ATP + CoA + R total 2 position => AMP + Diphosphate + R total 2 coenzyme A  (cytosol)

3. R group phosphotase 3
   ATP + CoA + R total 3 position => AMP + Diphosphate + R total 3 Coenzyme A  (cytosol)

4. Acetate:CoA ligase (AMP-forming) Pyruvate metabolism EC:6.2.1.1
   ATP + H+ + acetate => Diphosphate + Acetyl adenylate  (cytosol)
   Genes: ACSS2 or ACSS1
   Evidence: PMID 10843999, 14086739, 238571, 2901103

5. Acetyl adenylate:CoA ligase (AMP-forming) Pyruvate metabolism EC:6.2.1.1
   CoA + Acetyl adenylate => H+ + AMP + Acetyl-CoA  (cytosol)
   Genes: ACSS2 or ACSS1
   Evidence: PMID 10843999, 14086739, 238571, 2901103

6. Succinyl-CoA:glycine C-succinyl-transferase(decarboxylating) EC:2.3.1.37
   Glycine + Succinyl-CoA <=> CoA + 2-Amino-3-oxoadipate  (mitochondrion)
   Genes: ALAS1 or ALAS2
   Evidence: PMID 7592562

7. Succinyl-CoA:glycine C-succinyl-transferase(decarboxylating) EC:2.3.1.37
   H+ + 2-Amino-3-oxoadipate <=> CO2 + 5-Amino-4-oxopentanoate  (mitochondrion)
   Genes: ALAS1 or ALAS2
   Evidence: PMID 7592562

8. Glycerone phosphate phosphohydrolase (alkaline optimum) EC:3.1.3.1
   H2O + Dihydroxyacetone phosphate <=> phosphate + glycerone  (extracellular space)
   Genes: ALPL
   Evidence: PMID 1730777, 3042787

9. Glycerol:NADP+ oxidoreductase Glycerolipid metabolism EC:1.1.1.72 EC:1.1.1.2
   NADP+ + Glycerol => H+ + NADPH + D-Glyceraldehyde  (mitochondrion)
   Genes: AKR1B1 or AKR1A1
   Evidence: PMID 11716357, 6753936, 6815419, 8916913, 9693960

10. D-Glyceraldehyde:NAD+ oxidoreductase Glycerolipid metabolism EC:1.2.1.3
   H2O + NAD+ + D-Glyceraldehyde => 2 H+ + NADH + D-glycerate  (mitochondrion)
   Genes: ALDH3A2 or ALDH2 or ALDH1B1 or ALDH9A1 or ALDH7A1
   Evidence: PMID 12705826, 170276, 6189823, 6285247, 8155713

11. ATP:(R)-glycerate 3-phosphotransferase Glycine, serine and threonine metabolism EC:2.7.1.31
   ATP + D-glycerate => H+ + ADP + 3-Phospho-D-glycerate  (mitochondrion)
   Genes: GLYCTK
   Evidence: PMID 16753811, 216417, 2537226, 6252205

12. ATP:D-galactose 1-phosphotransferase Galactose metabolism EC:2.7.1.6
   ATP + D-Galactose => ADP + H+ + Galactose-1P  (cytosol)
   Evidence: PMID 8908517

13. UDPglucose:alpha-D-galactose-1-phosphate uridylyltransferase Galactose metabolism / Nucleotide sugars metabolism EC:2.7.7.12
   UDPglucose + Galactose-1P => UDP-D-galactose(2-) + D-Glucose 1-phosphate  (cytosol)
   Genes: CBS
   Evidence: PMID 10993714

14. CMP-N-acetylneuraminate,ferrocytochrome-b5:oxygen oxidoreductase (N-acetyl-hydroxylating) Aminosugars metabolism EC:1.14.18.2
   O2 + H+ + NADH + CMP-N-acetyl-beta-neuraminate(2-) <=> H2O + NAD+ + (2R,4S,5R,6R)-2-[({[(2R,3S,4R,5R)-5-(4-amino-2-oxo-1,2-dihydropyrimidin-1-yl)-3,4-dihydroxyoxolan-2-yl]methoxy}phosphinato)oxy]-4-hydroxy-5-(2-hydroxyacetamido)-6-[(1R,2R)-1,2,3-trihydroxypropyl]oxane-2-carboxylate  (cytosol)
   Genes: CMAHP
   Evidence: PMID 11211935, 2249689, 8112313

15. cytidine monophospho-N-acetylneuraminic acid hydroxylase  EC:1.14.18.2
   O2 + H+ + NADPH + CMP-N-acetyl-beta-neuraminate(2-) <=> H2O + NADP+ + (2R,4S,5R,6R)-2-[({[(2R,3S,4R,5R)-5-(4-amino-2-oxo-1,2-dihydropyrimidin-1-yl)-3,4-dihydroxyoxolan-2-yl]methoxy}phosphinato)oxy]-4-hydroxy-5-(2-hydroxyacetamido)-6-[(1R,2R)-1,2,3-trihydroxypropyl]oxane-2-carboxylate  (cytosol)
   Genes: CMAHP
   Evidence: PMID 10052592, 1964451, 2249689

16. CTP:N-acylneuraminate cytidylyltransferase Aminosugars metabolism EC:2.7.7.43
   CTP + NeuNGc <=> Diphosphate + (2R,4S,5R,6R)-2-[({[(2R,3S,4R,5R)-5-(4-amino-2-oxo-1,2-dihydropyrimidin-1-yl)-3,4-dihydroxyoxolan-2-yl]methoxy}phosphinato)oxy]-4-hydroxy-5-(2-hydroxyacetamido)-6-[(1R,2R)-1,2,3-trihydroxypropyl]oxane-2-carboxylate  (cytosol)
   Genes: CMAS
   Evidence: PMID 1577759, 422125, 4288894, 4803836, 9689047

17. citrate hydro-lyase Citrate cycle (TCA cycle) / Glyoxylate and dicarboxylate metabolism EC:4.2.1.4
   Citrate <=> H2O + cis-aconitate(3-)  (mitochondrion)
   Genes: ACO2 or ACO1
   Evidence: PMID 15263083, 16511074

18. isocitrate hydro-lyase Citrate cycle (TCA cycle) / Glyoxylate and dicarboxylate metabolism EC:4.2.1.3
   Isocitrate <=> H2O + cis-aconitate(3-)  (mitochondrion)
   Genes: ACO2 or ACO1
   Evidence: PMID 15263083, 16511074

19. Propanoate:CoA ligase (AMP-forming) Propanoate metabolism EC:6.2.1.1 EC:6.2.1.17
   ATP + H+ + propionate => Diphosphate + Propinol adenylate  (cytosol)
   Genes: ACSS3 or ACSS2 or ACSS1
   Evidence: PMID 10843999, 1924964, 2009071, 2884217, 7341659 Closed in the default model.

20. Propinol adenylate:CoA ligase (AMP-forming) Propanoate metabolism EC:6.2.1.17 EC:6.2.1.1
   CoA + Propinol adenylate => 2 H+ + AMP + Propanoyl-CoA  (cytosol)
   Genes: ACSS3 or ACSS2 or ACSS1
   Evidence: PMID 10843999, 1924964, 2009071, 2884217, 7341659 Closed in the default model.

21. Propanoate:CoA ligase (AMP-forming) Propanoate metabolism EC:6.2.1.1 EC:6.2.1.17
   H+ + ATP + propionate => Diphosphate + Propinol adenylate  (mitochondrion)
   Genes: ACSS3 or ACSS2 or ACSS1
   Evidence: PMID 10843999, 1924964, 2009071, 2884217, 7341659 Closed in the default model.

22. Propinol adenylate:CoA ligase (AMP-forming) Propanoate metabolism EC:6.2.1.17
   CoA + Propinol adenylate => 2 H+ + Propanoyl-CoA + AMP  (mitochondrion)
   Genes: ACSS3 or ACSS2 or ACSS1
   Evidence: PMID 10843999, 1924964, 2009071, 2884217, 7341659 Closed in the default model.

23. Propanoyl-CoA:(acceptor) 2,3-oxidoreductase beta-Alanine metabolism EC:1.3.3.6 EC:1.3.99.3
   Propanoyl-CoA + ubiquinone-10 => Ubiquinol-10 + acryloyl-CoA(4-)  (mitochondrion)
   Genes: ACADM
   Evidence: PMID 10502673, 3597357, 4062874

24. Lactose 6-phosphate galactohydrolase Galactose metabolism EC:3.2.1.23
   H2O + Lactose-6P => 2 H+ + phosphate + Lactose  (extracellular space)
   Genes: GLB1
   Evidence: PMID 3109378 Closed in the default model.

25. pyruvate:[dihydrolipoyllysine-residue acetyltransferase]-lipoyllysine 2-oxidoreductase (decarboxylating, acceptor-acetylating) EC:1.2.4.1
   H+ + pyruvate + lipoamide => CO2 + S-Acetyldihydrolipoamide  (mitochondrion)
   Genes: (PDHA1 and PDHB) or PDHA2
   Evidence: PMID 18032470, 2323578, 2748588

26. acetyl-CoA:enzyme N6-(dihydrolipoyl)lysine S-acetyltransferase Glycolysis / Gluconeogenesis / Alanine and aspartate metabolism / Pyruvate metabolism EC:2.3.1.12
   CoA + S-Acetyldihydrolipoamide => Acetyl-CoA + dihydrolipoamide  (mitochondrion)
   Genes: DLAT
   Evidence: PMID 12108679, 14741190

27. succinyl-CoA:enzyme N6-(dihydrolipoyl)lysine S-succinyltransferase Citrate cycle (TCA cycle) EC:2.3.1.61
   Succinyl-CoA + dihydrolipoamide <=> CoA + S-Succinyldihydrolipoamide  (mitochondrion)
   Genes: DLST
   Evidence: PMID 8076640, 9620315

28. 2-oxoglutarate dehydrogenase E1 component Citrate cycle (TCA cycle) EC:1.2.4.2
   lipoamide + 3-Carboxy-1-hydroxypropyl-ThPP <=> Thiamine diphosphate + S-Succinyldihydrolipoamide  (mitochondrion)
   Genes: OGDH
   Evidence: PMID 10676873

29. 2-oxoglutarate dehydrogenase E1 component Citrate cycle (TCA cycle) EC:1.2.4.2
   H+ + 2-Oxoglutarate + Thiamine diphosphate => CO2 + 3-Carboxy-1-hydroxypropyl-ThPP  (mitochondrion)
   Genes: OGDH
   Evidence: PMID 10676873, 3207422

30. 3-methyl-2-oxobutanoate:[dihydrolipoyllysine-residue (2-methylpropanoyl)transferase] lipoyllysine 2-oxidoreductase (decarboxylating, acceptor-2-methylpropanoylating) EC:1.2.4.4
   H+ + 3-methyl-2-oxobutanoate + lipoamide => CO2 + S-(2-Methylpropanoyl)-dihydrolipoamide  (mitochondrion)
   Genes: BCKDHA and BCKDHB and TMEM91
   Evidence: PMID 11839747, 12387880, 15576032

31. 4-methyl-2-oxopentanoate:[dihydrolipoyllysine-residue (2-methylpropanoyl)transferase] lipoyllysine 2-oxidoreductase (decarboxylating, acceptor-2-methylpropanoylating) EC:1.2.4.4
   H+ + 4-methyl-2-oxopentanoate + lipoamide => CO2 + S-(3-Methylbutanoyl)-dihydrolipoamide  (mitochondrion)
   Genes: BCKDHA and BCKDHB and TMEM91
   Evidence: PMID 11839747, 12387880, 15576032

32. 3-methylbutanoyl-CoA:enzyme N6-(dihydrolipoyl)lysine S-(3-methylbutanoyl)transferase Valine, leucine and isoleucine degradation EC:2.3.1.168
   CoA + S-(3-Methylbutanoyl)-dihydrolipoamide => Isovaleryl-CoA + dihydrolipoamide  (mitochondrion)
   Genes: DBT
   Evidence: PMID 1943690

33. Isomaltose 6-alpha-D-glucanohydrolase Starch and sucrose metabolism EC:3.2.1.10
   H2O + Isomaltose <=> 2 D-glucose  (extracellular space)
   Genes: SI
   Evidence: PMID 17194452

34. D-Glyceraldehyde:NAD+ oxidoreductase Glycerolipid metabolism EC:1.2.1.3
   H2O + NAD+ + D-Glyceraldehyde <=> 2 H+ + NADH + D-glycerate  (cytosol)
   Genes: ALDH3A2 or ALDH2 or ALDH1B1 or ALDH9A1 or ALDH7A1
   Evidence: PMID 12705826, 170276, 6189823, 6285247, 8155713

35. ATP:(R)-glycerate 3-phosphotransferase Glycine, serine and threonine metabolism EC:2.7.1.31
   ATP + D-glycerate => ADP + H+ + 3-Phospho-D-glycerate  (cytosol)
   Genes: GLYCTK
   Evidence: PMID 16753811, 216417, 2537226, 6252205

36. N-acetylneuraminate,ferrocytochrome-b5:oxygen oxidoreductase (N-acetyl-hydroxylating) Aminosugars metabolism EC:1.14.18.2
   H2O + O2 + NAD+ + 3 N-acetylneuraminate <=> H+ + NADH + 3 NeuNGc  (cytosol)
   Genes: CMAHP
   Evidence: PMID 11522391, 12192086

37. ATP:Sedoheptulose 7-phosphate 1-phosphotransferase EC:2.7.1.11
   ATP + Sedoheptulose 7-phosphate <=> ADP + H+ + sedoheptulose 1,7-bisphosphate(4-)  (cytosol)
   Genes: PFKL
   Evidence: PMID 4084320, 4272358

38. Sedoheptulose 1,7-bisphosphate D-glyceraldehyde-3-phosphate-lyase Carbon fixation EC:4.1.2.13
   sedoheptulose 1,7-bisphosphate(4-) <=> Dihydroxyacetone phosphate + D-Erythrose 4-phosphate  (cytosol)
   Genes: ALDOC or ALDOB or ALDOA
   Evidence: PMID 10214945, 2198022, 4052378, 4084320, 6952783

39. UTP:Sedoheptulose 7-phosphate 1-phosphotransferase EC:2.7.1.11
   UTP + Sedoheptulose 7-phosphate <=> H+ + UDP + sedoheptulose 1,7-bisphosphate(4-)  (cytosol)
   Genes: PFKL
   Evidence: PMID 11945275

40. Isocitrate:NADP+ oxidoreductase (decarboxylating) Citrate cycle (TCA cycle) EC:1.1.1.42
   NADP+ + Isocitrate <=> H+ + NADPH + oxalatosuccinate(3-)  (cytosol)
   Genes: IDH1 or IDH2
   Evidence: PMID 10521434, 16489927, 9866202

41. Oxalosuccinate:NADP+ oxidoreductase (decarboxylating) Citrate cycle (TCA cycle) EC:1.1.1.42
   H+ + oxalatosuccinate(3-) => 2-Oxoglutarate + CO2  (cytosol)
   Genes: IDH1
   Evidence: PMID 16489927, 9866202

42. Isocitrate:NADP+ oxidoreductase (decarboxylating) Citrate cycle (TCA cycle) EC:1.1.1.42
   NADP+ + Isocitrate => H+ + NADPH + oxalatosuccinate(3-)  (mitochondrion)
   Genes: IDH1 or IDH2
   Evidence: PMID 10521434, 16489927, 9866202

43. Oxalosuccinate:NADP+ oxidoreductase (decarboxylating) Citrate cycle (TCA cycle) EC:1.1.1.42
   H+ + oxalatosuccinate(3-) => 2-Oxoglutarate + CO2  (mitochondrion)
   Genes: (IDH3G and IDH3B and IDH3A) or IDH1 or IDH2
   Evidence: PMID 16489927, 9866202

44. 2-oxoglutarate:[dihydrolipoyllysine-residue succinyltransferase]-lipoyllysine 2-oxidoreductase (decarboxylating, acceptor-succinylating) EC:1.2.4.2
   H+ + 2-Oxoglutarate + lipoamide => CO2 + S-Succinyldihydrolipoamide  (mitochondrion)
   Genes: OGDH
   Evidence: PMID 10676873

45. EC:1.1.1.42
   NAD+ + Isocitrate <=> H+ + NADH + oxalatosuccinate(3-)  (mitochondrion)
   Genes: (IDH3G and IDH3B and IDH3A) or IDH1 or IDH2
   Evidence: PMID 10521434, 16489927, 18484410, 9866202

46. Isocitrate:NADP+ oxidoreductase (decarboxylating) Citrate cycle (TCA cycle) EC:1.1.1.42
   NADP+ + Isocitrate <=> H+ + NADPH + oxalatosuccinate(3-)  (peroxisome)
   Genes: IDH1 or IDH2
   Evidence: PMID 10521434, 16489927, 9866202

47. Oxalosuccinate:NADP+ oxidoreductase (decarboxylating) Citrate cycle (TCA cycle) EC:1.1.1.42
   H+ + oxalatosuccinate(3-) => 2-Oxoglutarate + CO2  (peroxisome)
   Genes: IDH1 or IDH2
   Evidence: PMID 16489927, 9866202

48. 2-Oxoadipate:lipoamde 2-oxidoreductase(decarboxylating and acceptor-succinylating) Lysine degradation EC:1.2.4.2
   H+ + 2-oxoadipate(2-) + lipoamide => CO2 + S-Glutaryldihydrolipoamide  (mitochondrion)
   Genes: OGDH
   Evidence: PMID 10676873

49. Glutaryl-CoA:dihydrolipoamide S-succinyltransferase Lysine degradation EC:2.3.1.61
   CoA + S-Glutaryldihydrolipoamide => glutaryl-CoA(5-) + dihydrolipoamide  (mitochondrion)
   Genes: DLST
   Evidence: PMID 9620315

50. Phenylacetaldehyde:NAD+ oxidoreductase Phenylalanine metabolism / Styrene degradation EC:1.2.1.5 EC:1.2.1.39
   H2O + NAD+ + phenylacetaldehyde => 2 H+ + NADH + phenylacetate  (mitochondrion)
   Genes: ALDH3B1 or ALDH3A1 or ALDH3B2 or ALDH1A3
   Evidence: PMID 15230339

51. Aldehyde:NADP+ oxidoreductase Phenylalanine metabolism EC:1.2.1.5
   H2O + NADP+ + phenylacetaldehyde => 2 H+ + NADPH + phenylacetate  (mitochondrion)
   Genes: ALDH3B1 or ALDH3A1 or ALDH3B2 or ALDH1A3
   Evidence: PMID 17379813, 18621017

52. 4-Nitrophenyl phosphate phosphohydrolase gamma-Hexachlorocyclohexane degradation EC:3.1.3.2 EC:3.1.3.41 EC:3.1.3.1
   H2O + 4-nitrophenyl phosphate(2-) <=> 4-nitrophenolate + phosphate  (extracellular space)
   Genes: ALPL
   Evidence: PMID 11797369, 1730777, 388794

53. L-Fucose ketol-isomerase Fructose and mannose metabolism EC:5.3.1.25
   L-fucose => L-Fuculose  (cytosol)
   Evidence: PMID 457669, 5050937

54. CTP:D-Tagatose 6-phosphate 1-phosphotransferase Galactose metabolism EC:2.7.1.11
   CTP + D-tagatofuranose 6-phosphate(2-) <=> H+ + CDP + D-tagatofuranose 1,6-bisphosphate(4-)  (cytosol)
   Genes: PFKL
   Evidence: PMID 131802, 1810251, 193556, 2987258, 6091737

55. ITP:D-Tagatose 6-phosphate 1-phosphotransferase Galactose metabolism EC:2.7.1.11
   ITP(3-) + D-tagatofuranose 6-phosphate(2-) <=> H+ + IDP(3-) + D-tagatofuranose 1,6-bisphosphate(4-)  (cytosol)
   Genes: PFKL
   Evidence: PMID 131802, 1810251

56. Galactosylglycerol galactohydrolase Galactose metabolism EC:3.2.1.22 EC:3.2.1.23
   H2O + Galactosylglycerol <=> D-Galactose + Glycerol  (extracellular space)
   Genes: GLA
   Evidence: PMID 3569296

57. (5-Glutamyl)-peptide:amino-acid 5-glutamyltransferase Cyanoamino acid metabolism EC:2.3.2.2
   H+ + L-glutamate(1-) + L-3-Cyanoalanine => H2O + gamma-Glutamyl-beta-cyanoalanine  (extracellular space)
   Genes: (GGT5 or GGT1 or GGTLC1 or GGT2P or LOC102724197 or GGT7 or GGT6) or ((GGT5 or GGT1 or GGTLC1 or GGT2P or LOC102724197 or GGT7 or GGT6) and GGTLC2)
   Evidence: PMID 1968061 Closed in the default model.

58. (5-Glutamyl)-peptide:amino-acid 5-glutamyltransferase Cyanoamino acid metabolism EC:2.3.2.2
   H+ + L-glutamate(1-) + L-3-Cyanoalanine => H2O + CO2 + gamma-Glutamyl-3-aminopropiononitrile  (extracellular space)
   Genes: (GGT5 or GGT1 or GGTLC1 or GGT2P or LOC102724197 or GGT7 or GGT6) or ((GGT5 or GGT1 or GGTLC1 or GGT2P or LOC102724197 or GGT7 or GGT6) and GGTLC2)
   Evidence: PMID 1968061 Closed in the default model.

59. (S)-3-Methyl-2-oxopentanoate:[dihydrolipoyllysine-residue (2-methylpropanoyl)transferase] lipoyllysine 2-oxidoreductase (decarboxylating, acceptor-2-methylpropanoylating) EC:1.2.4.4
   H+ + 3-methyl-2-oxopentanoate + lipoamide => CO2 + S-(2-Methylbutanoyl)-dihydrolipoamide  (mitochondrion)
   Genes: BCKDHA and BCKDHB and TMEM91
   Evidence: PMID 11839747, 12387880, 15576032

60. (S)-2-methylbutanoyl-CoA:enzyme N6-(dihydrolipoyl)lysine S-(2-methylbutanoyl)transferase Valine, leucine and isoleucine degradation EC:2.3.1.168
   CoA + S-(2-Methylbutanoyl)-dihydrolipoamide => 2-methylbutanoyl-CoA(4-) + dihydrolipoamide  (mitochondrion)
   Genes: DBT
   Evidence: PMID 1943690

61. 2-Amino-4-hydroxy-6-(erythro-1,2,3-trihydroxypropyl) dihydropteridine triphosphate phosphohydrolase (alkaline optimum) Folate biosynthesis EC:3.1.3.1
   3 H2O + 7,8-dihydroneopterin 3'-triphosphate(4-) <=> 2 H+ + 3 phosphate + Dihydroneopterin  (extracellular space)
   Genes: ALPL
   Evidence: PMID 1730777

62. (S)-3-Hydroxyhexadecanoyl-CoA hydro-lyase Fatty acid elongation in mitochondria / Fatty acid metabolism EC:4.2.1.17
   H2O + trans-Hexadec-2-enoyl-CoA => (S)-3-Hydroxyhexadecanoyl-CoA  (mitochondrion)
   Genes: HADHA and EHHADH and ECHS1
   Evidence: PMID 8012501, 8188243

63. 3-Ketolactose galactohydrolase Galactose metabolism EC:3.2.1.23
   H2O + 3-Ketolactose => D-glucose + 3-Keto-beta-D-galactose  (extracellular space)
   Genes: GLB1
   Evidence: PMID 3109378 Closed in the default model.

64. 3,4-Dihydroxymandelaldehyde:NAD+ oxidoreductase Tyrosine metabolism EC:1.2.1.5
   H2O + NAD+ + 3,4-Dihydroxymandelaldehyde <=> 2 H+ + NADH + 3,4-Dihydroxymandelate  (mitochondrion)
   Genes: ALDH3B1 or ALDH3A1 or ALDH3B2 or ALDH1A3
   Evidence: PMID 10424772, 11958479, 3466164

65. 3,4-Dihydroxymandelaldehyde:NADP+ oxidoreductase Tyrosine metabolism EC:1.2.1.5
   H2O + NADP+ + 3,4-Dihydroxymandelaldehyde => 2 H+ + NADPH + 3,4-Dihydroxymandelate  (mitochondrion)
   Genes: ALDH3B1 or ALDH3A1 or ALDH3B2 or ALDH1A3
   Evidence: PMID 11790142, 12604221

66. 3-Methoxy-4-hydroxyphenylacetaldehyde:NAD+ oxidoreductase Tyrosine metabolism EC:1.2.1.5
   H2O + NAD+ + (4-hydroxy-3-methoxyphenyl)acetaldehyde <=> 2 H+ + NADH + Homovanillate  (mitochondrion)
   Genes: ALDH3B1 or ALDH3A1 or ALDH3B2 or ALDH1A3
   Evidence: PMID 17379813, 18621017

67. 3-Methoxy-4-hydroxyphenylacetaldehyde:NADP+ oxidoreductase Tyrosine metabolism EC:1.2.1.5
   H2O + NADP+ + (4-hydroxy-3-methoxyphenyl)acetaldehyde => 2 H+ + NADPH + Homovanillate  (mitochondrion)
   Genes: ALDH3B1 or ALDH3A1 or ALDH3B2 or ALDH1A3
   Evidence: PMID 1898068

68. 3-Methoxy-4-hydroxyphenylglycolaldehyde:NAD+ oxidoreductase Tyrosine metabolism EC:1.2.1.5
   H2O + NAD+ + 3-Methoxy-4-hydroxyphenylglycolaldehyde <=> 2 H+ + NADH + 3-Methoxy-4-hydroxymandelate  (mitochondrion)
   Genes: ALDH3B1 or ALDH3A1 or ALDH3B2 or ALDH1A3
   Evidence: PMID 17379813, 18621017

69. 3-Methoxy-4-hydroxyphenylglycolaldehyde:NADP+ oxidoreductase Tyrosine metabolism EC:1.2.1.5
   H2O + NADP+ + 3-Methoxy-4-hydroxyphenylglycolaldehyde => 2 H+ + NADPH + 3-Methoxy-4-hydroxymandelate  (mitochondrion)
   Genes: ALDH3B1 or ALDH3A1 or ALDH3B2 or ALDH1A3
   Evidence: PMID 17379813, 18621017

70. Uroporphyrinogen I carboxy-lyase Porphyrin and chlorophyll metabolism EC:4.1.1.37
   4 H+ + UroporphyrinogenI <=> 4 CO2 + CoproporphyrinogenI  (extracellular space)
   Genes: UROD
   Evidence: PMID 17360334

71. Formamidopyrimidine nucleoside triphosphate 7,8-8,9-dihydrolase Folate biosynthesis EC:3.5.4.16
   H2O + Formamidopyrimidine nucleoside triphosphate => 5 H+ + Formate + 2,5-Diaminopyrimidine nucleoside triphosphate  (cytosol)
   Genes: GCH1
   Evidence: PMID 10727395 Closed in the default model.

72. 3-Hydroxy-2-methylpropanoyl-CoA hydrolase EC:3.1.2.4
   H2O + 3-hydroxy-2-methylpropanoyl-CoA(4-) => H+ + CoA + 3-hydroxy-2-methylpropanoate  (mitochondrion)
   Genes: HIBCH
   Evidence: PMID 11580916, 8188708

73. Spontaneous reaction, EC 1.5.1.20
   H2O + hydroxidodioxidosulfidosulfate(1-) => 2 H+ + sulfate + hydrosulfide  (cytosol)
   Evidence: PMID 1119805, 2383427

74. Virtual reaction/potential definition
   2 H2O + 7 S-Adenosyl-L-methionine => 7 H+ + 7 S-Adenosyl-L-homocysteine + CO2 + 6 Activated methyl group  (cytosol)
   Evidence: PMID 12810727, 6884990 Closed in the default model.

75. Citrate oxaloacetate-lyase ((pro-3S)-CH2COO- -->acetate) Citrate cycle (TCA cycle) EC:4.1.3.6
   Citrate <=> acetate + Oxaloacetate  (mitochondrion)
   Evidence: PMID 11741334

Subsystem: Unassigned